MNXR172397: protein-arginine deiminase

Reaction: N-Benzoyl-L-citrulline ethyl ester + NH4(+) = Bz-Arg-OEt + H2O
Not balanced or not checked.
Compounds:
- N-Benzoyl-L-citrulline ethyl ester (MNXM1099880; sabiorkM:30415)
- NH4(+) (MNXM729302; chebi:28938), H4N, charge 1, SMILES [H][N+]([H])([H])[H]
- Bz-Arg-OEt (MNXM45054; chebi:3251), C15H22N4O3, charge 0, SMILES CCOC(=O)[C@@H](CCCNC(=N)N)NC(=O)C1=CC=CC=C1
- H2O (WATER; mnx:WATER), H2O, charge 0, SMILES [H]O[H]
EC numbers: 3.5.3.15 (protein-arginine deiminase)

The same reaction in each source database:
- SABIO-RK 14544: H2O + N-Benzoyl-L-arginine ethyl ester = NH3 + N-Benzoyl-L-citrulline ethyl ester
